Pathway: dafachronic acid biosynthesis
Organism: Hemicentrotus pulcherrimus (Sea urchin) (Strongylocentrotus pulcherrimus)

Class: Steroid hormone biosynthesis

Member: Cholesterol 7-desaturase nvd, gene nvd-Hp, UniProt F7J188, EC 1.14.19.21
  cholesterol + NADPH + O2 + H(+) => 7-dehydrocholesterol + NADP(+) + 2 H2O [RHEA:45024] PMID:21632547
  cholesterol + NADH + O2 + H(+) => 7-dehydrocholesterol + NAD(+) + 2 H2O [RHEA:51644] PMID:21632547
  Cofactors: [2Fe-2S] cluster
  Location: Membrane; Single-pass membrane protein
  Evidence for the pathway: curator inference (PMID:21632547)
